MNXR122131: RXN-8089.c

Reaction: (E)-cinnamaldehyde (MNXM1364446) + O2 (MNXM735438) + H2O (WATER) = (E)-cinnamate (MNXM1371727) + H(+) (MNXM1) + H2O2 (MNXM732620)
Mass and charge balanced.
EC numbers: 1.2.3.9 (aryl-aldehyde oxidase)

The same reaction in each source database:
- MetaCyc RXN-8089: cinnamaldehyde + dioxygen + H2O => H+ + trans-cinnamate + hydrogen peroxide
- Rhea 58992: (E)-cinnamaldehyde + O2 + H2O = (E)-cinnamate + H2O2 + H(+)
- ModelSEED rxn19192 (RXN-8089.c): H2O + O2 + Cinnamaldehyde = H2O2 + H+ + (E)-Cinnamate
